PTPRZ1
Organism: Homo sapiens

Complexes listed under this subunit:
- PTPRZ1 x2 [PDB; PDB:3jxf]
- PTPRZ1, TNC [PDB; PDB:8fn8]
- PTPRZ1 x4, TNR x4 [PDB; PDB:8fn9]